# Fut2 (Galactoside alpha-(1,2)-fucosyltransferase 2, Q9JL27), Mus musculus

Lipid metabolism enzyme curated in SwissLipids (SLP:000001426). Curated reactions: 8.

1. beta-D-galactosyl-(1->4)-N-acetyl-beta-D-glucosaminyl-(1->3)-beta-D-galactosyl-(1->4)-beta-D-glucosyl-(11)-ceramide + GDP-beta-L-fucose => GDP + H+ + alpha-L-fucosyl-(1->2)-beta-D-galactosyl-(1->4)-N-acetyl-beta-D-glucosaminyl-(1->3)-beta-D-galactosyl-(1->4)-beta-D-glucosyl-(11')-N-acyl-sphing-4-enine (RHEA:48305)
2. GDP-beta-L-fucose + β-D-galactosyl-(1→3)-β-D-galactosaminyl-(1→4)-[ α-N-acetylneuraminosyl-(2→3)]-β-D-galactosyl-(1→4)-β-D-glucosyl-(1↔1ʼ)-ceramide => alpha-L-fucosyl-(1->2)-beta-D-galactosyl-(1->3)-beta-D-N-acetylgalactosaminyl-(1->4)-[alpha-N-acetylneuraminosyl-(2->3)]-beta-D-galactosyl-(1->4)-beta-D-glucosyl-(11')-ceramide + GDP + H+ (RHEA:48293)
3. beta-D-galactosyl-(1->3)-N-acetyl-beta-D-galactosaminyl-(1->4)-beta-D-galactosyl-(1->4)-beta-D-glucosyl-(11')-ceramide + GDP-beta-L-fucose => GDP + H+ + alpha-L-fucosyl-(1->2)-beta-D-galactosyl-(1->3)-N-acetyl-beta-D-galactosaminyl-(1->4)-beta-D-galactosyl-(1->4)-beta-D-glucosyl-(11')-ceramide (RHEA:48321)
4. GDP-beta-L-fucose + beta-D-galactosyl-(1->3)-N-acetyl-beta-D-glucosaminyl-(1->3)-beta-D-galactosyl-(1->4)-beta-D-glucosyl-(11)-ceramide => alpha-L-fucosyl-(1->2)-beta-D-galactosyl-(1->3)-N-acetyl-beta-D-glucosaminyl-(1->3)-beta-D-galactosyl-(1->4)-beta-D-glucosyl-(11)-ceramide + GDP + H+ (RHEA:32176)
5. GDP-beta-L-fucose + β-D-galactosyl-(1→3)-N-acetyl-β-D-galactosaminyl-(1→4)-[α-N-acetylneuraminosyl-(2→8)-α-N-acetylneuraminosyl-(2→3)]-β-D-galactosyl-(1→4)-β-D-glucosyl-(1↔1ʼ)-ceramide => alpha-L-fucosyl-(1->2)-beta-D-galactosyl-(1->3)-N-acetyl-beta-D-galactosaminyl-(1->4)-[alpha-N-acetylneuraminosyl-(2->8)-alpha-N-acetylneuraminosyl-(2->3)]-beta-D-galactosyl-(1->4)-beta-D-glucosyl-(11')-ceramide + H+ + GDP (RHEA:48325)
6. beta-D-galactosyl-(1->3)-N-acetyl-beta-D-glucosaminyl-(1->3)-beta-D-galactosyl-(1->4)-beta-D-glucosyl-(11')-ceramide + GDP-beta-L-fucose => H+ + GDP + alpha-L-fucosyl-(1->2)-beta-D-galactosyl-(1->3)-N-acetyl-beta-D-glucosaminyl-(1->3)-beta-D-galactosyl-(1->4)-beta-D-glucosyl-(11')-ceramide (RHEA:48793)
7. beta-D-galactosyl-(1->4)-N-acetyl-beta-D-glucosaminyl-(1->3)-beta-D-galactosyl-(1->4)-beta-D-glucosyl-(11')-ceramide + GDP-beta-L-fucose => H+ + alpha-L-fucosyl-(1->2)-beta-D-galactosyl-(1->4)-N-acetyl-beta-D-glucosaminyl-(1->3)-beta-D-galactosyl-(1->4)-beta-D-glucosyl-(11')-ceramide + GDP (RHEA:48801)
8. a lactoside III(4)-a-Fuc-Lc4Cer + GDP-beta-L-fucose => a lactoside IV(2),III(4)-a-[Fuc]2-Lc4Cer + GDP + H(+) (RHEA:62617)